Organism: Xenopus laevis

Steps, following the curated links (steps without a link are placed after those that make their inputs):

1. Binding
Inputs: Kremen [plasma membrane (integral to plasma membrane)] + LRP5/6 [plasma membrane (integral to plasma membrane)] + Dkk [extracellular region]
Outputs: Dkk:LRP5/6:Kremen [plasma membrane]
Where:
  Kremen: any of KREMEN1, KREMEN2
  LRP5/6: any of LRP6, LRP5
  Dkk: any of DKK4, DKK3, DKK1, DKK2
  Dkk:LRP5/6:Kremen = complex of Kremen, LRP5/6, Dkk
References, PMID: 12050670, 15473860
Leads to: step 2

2. Translocation
Inputs: LRP5/6 [plasma membrane (integral to plasma membrane)]
Outputs: LRP5/6 [endosome]
References, PMID: 12050670, 15473860

3. Binding
Inputs: LRP5/6 [plasma membrane (integral to plasma membrane)] + Wise (IMR_0001162) [extracellular region]
Outputs: Wise:Arrow/LRP5/6 {form 2} [plasma membrane]
Where:
  Wise:Arrow/LRP5/6 {form 2} = complex of LRP5/6, Wise (IMR_0001162)
References, PMID: 12900447, 15473860

4. Binding
Inputs: beta-catenin (ctnnb1.L) + ICAT (ctnnbip1.L)
Outputs: beta-catenin:Chibby {form 3}
Takes place in: nucleus
Where:
  beta-catenin:Chibby {form 3} = complex of ICAT (ctnnbip1.L), beta-catenin (ctnnb1.L)
References, PMID: 15473860, 10898789

5. Binding
Inputs: Wnt {palmitoylated} + WIF
Outputs: Wnt:WIF
Takes place in: extracellular region
Where:
  Wnt: any of WNT10A, WNT1, WNT5B, WNT7A, WNT8A, WNT11, WNT10B, WNT7B, WNT4, WNT3A, WNT3, WNT9B, WNT9A, WNT8B, WNT2B, WNT2, WNT16, WNT5A, WNT6
  WIF: any of WIF1
  Wnt:WIF = complex of Wnt {palmitoylated}, WIF
References, PMID: 10201374, 15473860

Genes (sub-pathways included) (11): apc.L, axin1.L, csnk1e.L, ctnnb1.L, ctnnbip1.L, dvl2.L, frat2.S, gsk3b.L, tcf7l1.L, tle4.S, wnt8a.L
Homo sapiens genes: BTRC, CREBBP, CUL1, DKK1, DKK2, DKK3, DKK4, EP300, FZD1, FZD10, FZD2, FZD3, FZD4, FZD5, FZD6, FZD7, FZD8, FZD9, IGS_0000037, IMR_0000971, IMR_0001162, IMR_0001829, IMR_0001830, KREMEN1, KREMEN2, LEF1, LRP5, LRP6, SKP1, SMAD4, TCF7, TCF7L1, TCF7L2, WIF1, WNT1, WNT10A, WNT10B, WNT11, WNT16, WNT2, WNT2B, WNT3, WNT3A, WNT4, WNT5A, WNT5B, WNT6, WNT7A, WNT7B, WNT8A, WNT8B, WNT9A, WNT9B

Name of the pathway: Xenopus axis formation Wnt signaling pathway ( Xenopus axis formation Wnt signaling pathway Diagram )
INOH (Pathway Commons 12) MI0037044; GO: Wnt signaling pathway (GO:0016055)

Contains the pathways:
- Signaling with Wnt (Xenopus) ( Xenopus axis formation Wnt signaling pathway Diagram ) (followed by: )
- Signaling without Wnt (Xenopus) ( Xenopus axis formation Wnt signaling pathway Diagram )

References, PMID: 15473860